Curated chemical-gene interactions, Comparative Toxicogenomics Database
Organism: Pelophylax nigromaculatus

The compound results in increased expression of mRNA:
- KLF9, THIBZ, THRB (PMID 29146198)

Interactions in context:
- the compound inhibits the reaction [Triiodothyronine results in increased expression of DIO3 mRNA] (PMID 29146198)
- the compound affects the reaction [Triiodothyronine results in increased expression of KLF9 mRNA] (PMID 29146198)
- the compound inhibits the reaction [Triiodothyronine results in increased expression of MMP2 mRNA] (PMID 29146198)
- the compound inhibits the reaction [Triiodothyronine results in increased expression of SHH mRNA] (PMID 29146198)
- the compound affects the reaction [Triiodothyronine results in increased expression of THIBZ mRNA] (PMID 29146198)
- the compound affects the reaction [Triiodothyronine results in increased expression of THRB mRNA] (PMID 29146198)

Compound: 4,4'-bisphenol F (MeSH C008745)
